EC 4.2.3.15: myrcene synthase (BRENDA)
Reaction: geranyl diphosphate = myrcene + diphosphate
Class: Lyases > Carbon-oxygen lyases > Acting on phosphates
Synonyms: AtTPS10, myrcene/(E)-beta-ocimene synthase, TPS2, myrcene synthase, AcTPS2, TPS10, AaTPS2
KEGG pathways: Biosynthesis of secondary metabolites; Monoterpenoid biosynthesis
MetaCyc pathways: (4R)-carvone biosynthesis; (4S)-carvone biosynthesis; fenchol biosynthesis II; ipsdienol biosynthesis; menthol biosynthesis; monoterpene biosynthesis; oleoresin monoterpene volatiles biosynthesis; perillyl aldehyde biosynthesis

Protein in Artemisia annua: A0A068L9J0 [Ruan 2016]
Natural substrates and products in Artemisia annua: geranyl diphosphate -> beta-myrcene + diphosphate [Ruan 2016]
Substrates and products in Artemisia annua: GC-MS analysis and identification of products from enzyme catalysis. Enzyme AaTPS2 produces a single product, beta-myrcene. No activity with farnesyl diphosphate or geranylgeranyl diphosphate [Ruan 2016]
Metals and ions in Artemisia annua: Mg2+ (required, Mg2+ is the highly preferred divalent cation) [Ruan 2016]; Mn2+ (low activity) [Ruan 2016]; although both Mg2+ and Mn2+ are able to support the catalytic activity of enzyme AaTPS2, an altered product spectrum is observed in the presence of Mn2+ for AaTPS2 [Ruan 2016]
KM in Artemisia annua: Michaelis-Menten kinetics [Ruan 2016]; 0.00825 mM for geranyl diphosphate (pH 7.0, 30°C, recombinant enzyme) [Ruan 2016]
kcat in Artemisia annua: 0.52 s-1 for geranyl diphosphate (pH 7.0, 30°C, recombinant enzyme) [Ruan 2016]
kcat/KM in Artemisia annua: 63.03 mM-1 s-1 for geranyl diphosphate (pH 7.0, 30°C, recombinant enzyme) [Ruan 2016]
Function in Artemisia annua: evolution (the enzyme AaTPS2 belongs to the TPS superfamily, subclade TPS-b) [Ruan 2016]; metabolism (in Artemisia annua, three monoterpene synthases AaTPS2, AaTPS5, and AaTPS6, produce beta-myrcene, camphene, and 1,8-cineole as the major products, respectively, analysis of monoterpenes and sesquiterpenes produced by Artemisia annua plants, overview) [Ruan 2016]
Expression in Artemisia annua: up-regulated (AaTPS2 is upregulated after mechanical wounding, but treatments with phytohormones (salicylic acid, methyl jasmonate, and gibberellin) does not affect the expression of AaTPS2) [Ruan 2016]
Source tissue in Artemisia annua: leaf [Ruan 2016]; quantitative RT-PCR expression analysis in plants tissues. AaTPS2 exhibits the highest expression level in stem, and low expression in the other tissues [Ruan 2016]; root [Ruan 2016]; stem (highest expression level of AaTPS2) [Ruan 2016]; trichome (glandular) [Ruan 2016]
Variants in Artemisia annua: the N-terminal signal peptide of AaTPS2 (46 amino acid residues) before RR motif is truncated and recombinantly expressed in Escherichia coli strain BL21(DE3) [Ruan 2016]
pH optimum in Artemisia annua: 7 (assay at) [Ruan 2016]
Temperature optimum in Artemisia annua: 35 °C [Ruan 2016]
Cloning in Artemisia annua: gene TPS2, cloning from a cDNA library, sequence comparisons and phylogenetic analysis and tree, quantitative RT-PCR expression analysis, recombinant expression of His-tagged enzyme without after removing the N-terminal plastid targeting sequence in Escherichia coli strain BL21(DE3) [Ruan 2016]
Purification in Artemisia annua: recombinant His-tagged enzyme without N-terminal signal peptide from Escherichia coli strain BL21(DE3) by nickel affinity chromatography [Ruan 2016]
Names used in Artemisia annua: AaTPS2 [Ruan 2016]; TPS2 [Ruan 2016]

Protein in Arabidopsis thaliana: TPS10 (Q9ZUH4) (TPS10 (Q9ZUH4): the tandem arginine motif RRX8W is conserved in the deduced protein of TPS10; bifunctional myrcene/(E)-beta-ocimene synthase) [Bohlmann 2000]
Natural substrates and products in Arabidopsis thaliana: geranyl diphosphate -> myrcene + diphosphate [Bohlmann 2000]
Substrates and products in Arabidopsis thaliana: geranyl diphosphate -> myrcene + diphosphate (product: 56% of total hydrocarbon product) [Bohlmann 2000]; geranyl diphosphate -> myrcene + diphosphate (product: products of Arabidopsis thaliana TPS10 are 56% beta-myrcene, 20% (E)-beta-ocimene, and less than 5% each of (+)-limonene, (-)-limonene, 2-carene, and tricyclene and an unknown monoterpene) [Bohlmann 2000]; geranyl diphosphate -> (E)-beta-ocimene + diphosphate (product: 20% of total hydrocarbon product) [Bohlmann 2000]; geranyl diphosphate -> (+)-limonene + diphosphate (product: less than 5% of total hydrocarbon product) [Bohlmann 2000]; geranyl diphosphate -> (-)-limonene + diphosphate (product: less than 5% of total hydrocarbon product) [Bohlmann 2000]; geranyl diphosphate -> 2-carene + diphosphate (product: less than 5% of total hydrocarbon product) [Bohlmann 2000]; geranyl diphosphate -> tricyclene + diphosphate (product: less than 5% of total hydrocarbon product) [Bohlmann 2000]
Subunits in Arabidopsis thaliana: x * 69278, calculated [Bohlmann 2000]
Molecular weight in Arabidopsis thaliana: 69278 Da (x * 69278, calculated) [Bohlmann 2000]
pI in Arabidopsis thaliana: 6 (calculated) [Bohlmann 2000]
Cloning in Arabidopsis thaliana: expression in Escherichia coli [Bohlmann 2000]
Names used in Arabidopsis thaliana: AtTPS10 [Bohlmann 2000]; myrcene/(E)-beta-ocimene synthase [Bohlmann 2000]; TPS10 [Bohlmann 2000]

Protein in Actinidia chinensis: studied in [Green 2009]
Natural substrates and products in Actinidia chinensis: terpenes produced from the wild-type and mutant enzymes are identical, showing low levels of beta-myrcene from AcTPS2-K514A [Green 2009]
Metals and ions in Actinidia chinensis: Mg2+ (10 mM are included in farnesyl diphosphate activity assay) [Green 2009]; wild-type AcTPS2 is significantly more active when KCl is absent from the activity buffer [Green 2009]
Variants in Actinidia chinensis: K514A (AcTPS2 mutant, 90% reduction in monoterpene synthase activity compared to wild-type enzyme) [Green 2009]; K514S (AcTPS2 mutant, presence of Ser is not able to rescue any of the activity lost after the removal of the Lys residue) [Green 2009]
pH optimum in Actinidia chinensis: 7.5 (farnesyl diphosphate activity assay) [Green 2009]
Temperature optimum in Actinidia chinensis: 30 °C (farnesyl diphosphate and geranyl diphosphate activity assay) [Green 2009]
Cloning in Actinidia chinensis: mutated enzymes are generated using the QuickChange II site-directed mutagenesis kit. The PCR-based mutagenesis protocol is performed using pET200-D-TOPO harbouring the respective AcTPS2 cDNAs as template. The single-site mutant enzymes overexpressed in Escherichia coli. [Green 2009]
Purification in Actinidia chinensis: recombinant AcTPS2 protein is extracted and purified [Green 2009]
Names used in Actinidia chinensis: AcTPS2 [Green 2009]; myrcene synthase [Green 2009]

Protein in Abies grandis: ag2 (O24474) (grand fir) [Bohlmann 1997]
Natural substrates and products in Abies grandis: geranyl diphosphate -> myrcene + diphosphate (induced by stem wounding, enhances resistance to insects) [Bohlmann 1997]
Substrates and products in Abies grandis: geranyl diphosphate -> myrcene + diphosphate [Bohlmann 1997]
Metals and ions in Abies grandis: K+ (required, optimum concentration of 0.5 M) [Bohlmann 1997]; Mg2+ (ineffective) [Bohlmann 1997]; Mn2+ (required) [Bohlmann 1997]
Source tissue in Abies grandis: stem [Bohlmann 1997]
Molecular weight in Abies grandis: 72500 Da (calculated MW of recombinant protein expressed in Escherichia coli) [Bohlmann 1997]
Cloning in Abies grandis: expressed in Escherichia coli [Bohlmann 1997]

Protein in Ochtodes secundiramea: marine red alga [Wise 2002]
Natural substrates and products in Ochtodes secundiramea: geranyl diphosphate -> myrcene + diphosphate [Wise 2002]
Substrates and products in Ochtodes secundiramea: linalyl diphosphate -> acyclic and cyclic monoterpenes [Wise 2002]; neryl diphosphate -> limonene [Wise 2002]
Metals and ions in Ochtodes secundiramea: Mg2+ (required for activity) [Wise 2002]
Source tissue in Ochtodes secundiramea: cell suspension culture [Wise 2002]
Molecular weight in Ochtodes secundiramea: 69000 Da [Wise 2002]
pH optimum in Ochtodes secundiramea: 7.2 [Wise 2002]

Protein in Alstroemeria caryophyllaea: studied in [Aros 2012]
Substrates and products in Alstroemeria caryophyllaea: geranyl diphosphate -> myrcene + diphosphate [Aros 2012]
Metals and ions in Alstroemeria caryophyllaea: Mg2+ (sequence contains conserved sequences R28(R)X8W and D321DXXD encoing putative Mg2+-binding sites) [Aros 2012]
Expression in Alstroemeria caryophyllaea: expression correlates well with floral volatile organic compounds emission in scented Alstroemeria genotypes [Aros 2012]
Source tissue in Alstroemeria caryophyllaea: flower (expression correlates well with floral volatile organic compounds emission in scented Alstroemeria genotypes) [Aros 2012]
Subunits in Alstroemeria caryophyllaea: x * 63000, SDS-PAGE, x * 65300, calculated [Aros 2012]
Molecular weight in Alstroemeria caryophyllaea: 63000 Da (x * 63000, SDS-PAGE, x * 65300, calculated) [Aros 2012]; 65300 Da (x * 63000, SDS-PAGE, x * 65300, calculated) [Aros 2012]

Protein in Perilla frutescens: studied in [Hosoi 2004]
Substrates and products in Perilla frutescens: geranyl diphosphate -> myrcene + sabinene + linalool + limonene + diphosphate (product: formation of 53.8% myrcene, 20.9% sabinene, 19.8% linalool and 5.5% limonene) [Hosoi 2004]
Source tissue in Perilla frutescens: leaf (young) [Hosoi 2004]
Cloning in Perilla frutescens: expression in Escherichia coli [Hosoi 2004]

Protein in Ips pini: GPPS (Q58GE8) (bifunctional enzyme: geranyldiphosphate synthase/myrcene synthase) [Gilg 2009]
Natural substrates and products in Ips pini: geranyl diphosphate -> myrcene + diphosphate (the acyclic monoterpene myrcene is required for the production of the major aggregation pheromone component, ipsdienol) [Gilg 2009]
Substrates and products in Ips pini: geranyl diphosphate -> myrcene + diphosphate (bifunctional enzyme: geranyldiphosphate synthase (EC 2.5.1.1)/myrcene synthase (EC 4.2.3.15). When the recombinant enzyme is incubated with dimethylallyl diphosphate and isopentenyl diphosphate as cosubstrates, the level of geranyl diphosphate formed is approximately tenfold higher than the level of myrcene formed. The data suggest that geranyl diphosphate is a free intermediate in myrcene production) [Gilg 2009]
Cloning in Ips pini: expression in Escherichia coli [Gilg 2009]

Protein in Quercus ilex: studied in [Kim 2015]
Natural substrates and products in Quercus ilex: geranyl diphosphate -> myrcene + diphosphate [Kim 2015]
Cloning in Quercus ilex: expressed in Escherichia coli [Kim 2015]

References:
[Bohlmann 1997] Bohlmann, J.; Steele C.L.; Croteau, R. Monoterpene synthases from grand fir (Abies grandis): cDNA isolation, characterization, and functional expression of myrcene synthase, (-)-(4S)-limonene synthase, and (-)-(1S,5S)-pinene synthase (1997), J. Biol. Chem., 272, 21784-21792.
[Bohlmann 2000] Bohlmann, J.; Martin, D.; Oldham, N.J.; Gershenzon, J. Terpenoid secondary metabolism in Arabidopsis thaliana: cDNA cloning, characterization, and functional expression of a myrcene/(E)-beta-ocimene synthase (2000), Arch. Biochem. Biophys., 375, 261-269.
[Wise 2002] Wise, M.L.; Rorrer, G.L.; Polzin, J.J.; Croteau, R. Biosynthesis of marine natural products: isolation and characterization of a myrcene synthase from cultured tissues of the marine red alga Ochtodes secundiramea (2002), Arch. Biochem. Biophys., 400, 125-132.
[Hosoi 2004] Hosoi, M.; Ito, M.; Yagura, T.; Adams, R.P.; Honda, G. cDNA isolation and functional expression of myrcene synthase from Perilla frutescens (2004), Biol. Pharm. Bull., 27, 1979-1985.
[Green 2009] Green, S.; Squire, C.J.; Nieuwenhuizen, N.J.; Baker, E.N.; Laing, W. Defining the potassium binding region in an apple terpene synthase (2009), J. Biol. Chem., 284, 8661-8669.
[Gilg 2009] Gilg, A.B.; Tittiger, C.; Blomquist, G.J. Unique animal prenyltransferase with monoterpene synthase activity (2009), Naturwissenschaften, 96, 731-735.
[Aros 2012] Aros, D.; Gonzalez, V.; Allemann, R.K.; Mueller, C.T.; Rosati, C.; Rogers, H.J. Volatile emissions of scented Alstroemeria genotypes are dominated by terpenes, and a myrcene synthase gene is highly expressed in scented Alstroemeria flowers (2012), J. Exp. Bot., 63, 2739-2752.
[Ruan 2016] Ruan, J.X.; Li, J.X.; Fang, X.; Wang, L.J.; Hu, W.L.; Chen, X.Y.; Yang, C.Q. Isolation and characterization of three new monoterpene synthases from Artemisia annua (2016), Front. Plant Sci., 7, 638 .
[Kim 2015] Kim, E.M.; Eom, J.H.; Um, Y.; Kim, Y.; Woo, H.M. Microbial synthesis of myrcene by metabolically engineered Escherichia coli (2015), J. Agric. Food Chem., 63, 4606-4612 .